Mir30d (MGI:MGI:2676910)
Organism: Mus musculus
Type: Gene Ontology causal activity model

Annotated activities:
- Mir30d acts causally upstream of or within cellular response to lipopolysaccharide [direct assay: PMID 18762567]
- Mir30d acts causally upstream of or within response to bacterium [expression pattern: PMID 24205035]
- Mir30d acts causally upstream of or within cellular response to amino acid stimulus (occurs in liver) [direct assay: PMID 20548288]
- Mir30d acts causally upstream of or within response to oxygen levels [direct assay: PMID 19188439]
- Mir30d acts causally upstream of or within sensory perception of sound [expression pattern: PMID 23646144]
- Mir30d acts causally upstream of or within long-term synaptic potentiation [expression pattern: PMID 25858512]